Curated chemical-gene interactions, Comparative Toxicogenomics Database
Organism: Oryctolagus cuniculus

Interactions in context:
- the compound inhibits the reaction [iopromide results in decreased activity of CAT protein] (PMID 36565226)

Effects on cell and tissue processes:
- the compound inhibits the reaction [[iopromide affects arginine metabolic process] which results in increased abundance of N,N-dimethylarginine], in Blood (PMID 36565226)
- the compound inhibits the reaction [[iopromide affects arginine metabolic process] which results in increased abundance of symmetric dimethylarginine], in Blood (PMID 36565226)
- the compound inhibits the reaction [iopromide results in decreased B cell proliferation], in Blood (PMID 36565226)
- the compound inhibits the reaction [[iopromide affects creatinine metabolic process] which results in increased abundance of Creatinine], in Serum (PMID 36565226)
- the compound inhibits the reaction [[iopromide results in increased detection of oxidative stress] which results in decreased abundance of Glutathione], in Blood (PMID 36565226)
- the compound inhibits the reaction [[iopromide results in increased detection of oxidative stress] which results in decreased abundance of Glutathione], in Kidney (PMID 36565226)
- the compound inhibits the reaction [[iopromide results in increased detection of oxidative stress] which results in increased abundance of Malondialdehyde], in Blood (PMID 36565226)
- the compound inhibits the reaction [[iopromide results in increased detection of oxidative stress] which results in increased abundance of Malondialdehyde], in Kidney (PMID 36565226)

Compound: Lycopene (MeSH D000077276)
